Pathway figure: Dichotomy in gene regulatory associations during the activated B-cell to plasmablast transition
Paper: A dichotomy of gene regulatory associations during the activated B-cell to plasmablast transition. Mario Cocco, et al. Life Sci Alliance. 2020 Oct;3(10):e202000654. PMC7471511, SF11
Text mining of the figure suggests these Homo sapiens genes: IL2, IL21, CD40, BCR, PYCARD, IRF4, CTCF, BATF, SPIB, SPI1, TRIM63, PRDM1, XBP1

Caption: The upper panel briefly addresses the differentiation window from ABC to plasmablast. This is initiated by activation of B-cells with a combination of CD40L, B-cell Receptor (BCR) ligation and IL2/IL21 stimulation. Release from CD40L and BCR stimuli, and continued IL2/IL21, supports the transition to the plasmablast state. The associated shift in gene expression is shown in the context of PGCNA networks. The underlying regulatory transition is summarised in the lower panel. In ABCs IRF4 occupancy in the context of AICE and EICE regulatory elements dominates with presumptive partner factors being BATF at the former and SPIB and PU.1 at the latter. In plasmablasts IRF4 occupancy is associated with ISRE and IRF elements as well as EICEs. Loss of AICE occupancy parallels loss of BATF expression and is linked with BLIMP1 occupancy at the BATF promoter. BLIMP1 occupancy at the SPIB promoter and loss of SPIB expression is also established at this time-point. Thus, BLIMP1 may contribute to the shift in IRF4 occupancy by supporting repression of two of its key partner factors. At the same time in plasmablasts, and in myeloma cell lines, IRF4 acquires a new association with the occupancy pattern of CTCF, suggesting a potential role in chromatin looping. The third key transcription factor of the plasmablast state, XBP1, is highly enriched at regulatory elements of the secretory pathway genes induced at the plasmablast state. While XBP1 and IRF4 occupancy links to modules of genes characteristic of the plasmablast/plasma cell state and secretory pathway, BLIMP1 is associated with genes modules that are repressed in plasmablasts. Thus, a dichotomy in gene regulatory associations is established with BLIMP1 linking to repression of genes defining the activated B-cell state, while IRF4 and XBP1 link to expression of characteristic features of human plasmablasts.
